MNXR136033: fatty-acid--CoA ligase (octadecenoate)

Reaction: diphosphate (MNXM11) + (9Z)-octadecenoyl-CoA (MNXM1364155) + AMP (MNXM728294) = ATP (MNXM3) + octadecenoate (MNXM65309) + CoA (MNXM727276)
Not balanced or not checked.
Compounds:
- diphosphate (MNXM11; chebi:33019), HO7P2, charge -3, SMILES [H]OP(=O)([O-])OP(=O)([O-])[O-]
- (9Z)-octadecenoyl-CoA (MNXM1364155; chebi:57387), C39H64N7O17P3S, charge -4, SMILES CCCCCCCC/C=C\CCCCCCCC(=O)SCCNC(=O)CCNC(=O)[C@H](O)C(C)(C)COP(=O)([O-])OP(=O)([O-])OC[C@H]1O[C@@H](N2C=NC3=C2N=CN=C3N)[C@H](O)[C@@H]1OP(=O)([O-])[O-]
- AMP (MNXM728294; chebi:456215), C10H12N5O7P, charge -2, SMILES NC1=NC=NC2=C1N=CN2[C@@H]1O[C@H](COP(=O)([O-])[O-])[C@@H](O)[C@H]1O
- ATP (MNXM3; chebi:30616), C10H12N5O13P3, charge -4, SMILES NC1=NC=NC2=C1N=CN2[C@@H]1O[C@H](COP(=O)([O-])OP(=O)([O-])OP(=O)([O-])[O-])[C@@H](O)[C@H]1O
- octadecenoate (MNXM65309; chebi:78049), CO2*, charge -1, SMILES [*]C(=O)[O-]
- CoA (MNXM727276; chebi:57287), C21H32N7O16P3S, charge -4, SMILES CC(C)(COP(=O)([O-])OP(=O)([O-])OC[C@H]1O[C@@H](N2C=NC3=C2N=CN=C3N)[C@H](O)[C@@H]1OP(=O)([O-])[O-])[C@@H](O)C(=O)NCCC(=O)NCCS

The same reaction in each source database:
- ModelSEED rxn09448 (fatty-acid--CoA ligase (octadecenoate); FACOAL181): ATP + CoA + octadecenoate = PPi + AMP + Octadecenoyl-CoA
